PIGX: pathway-derived functional interactions
Reactome functional interaction network. Organism: Homo sapiens.

PIGX is functionally linked, without direction, to [same complex] PIGM.